MST1
Organism: Homo sapiens
Protein name: Hepatocyte growth factor-like protein

Receptors in cell-cell communication lists:
1. MST1R (Macrophage-stimulating protein receptor): listed by Baccin 2019 (via LIANA), CellPhoneDB (via LIANA), CellPhoneDB v5, CellTalkDB, Cellinker (via LIANA), ConnectomeDB2025, EMBRACE (via LIANA), Guide to Pharmacology (via LIANA), HPMR (via LIANA), ICELLNET v2, Kirouac 2010 (via LIANA), LIANA consensus, LRdb, NicheNet v1, NicheNet v2, OmniPath ligrecextra, Pavlicev 2017, Qiao 2014, Ramilowski 2015, connectomeDB2020, iTALK; ligand-receptor; Growth factor; secreted ligand; literature supported; stimulation; PMID 23792360, 8062829, 9045873, 25193665, 20689759, 9374547, 12764615, 22087277, 23331499